dihydropteroate synthase type 1
KEGG ortholog K18974
Symbol: sul1
EC: 2.5.1.15

Reactions catalysed:
  6-(Hydroxymethyl)-7,8-dihydropterin + 4-Aminobenzoate <=> Dihydropteroate + H2O (R03066)
  6-Hydroxymethyl-7,8-dihydropterin diphosphate + 4-Aminobenzoate <=> Diphosphate + Dihydropteroate (R03067)

Pathways:
  Folate biosynthesis (map00790)
  Metabolic pathways (map01100)

Functional classification:
  KEGG Orthology (KO) > Brite Hierarchies > Protein families: signaling and cellular processes > Antimicrobial resistance genes
  Enzymes > 2. Transferases > 2.5  Transferring alkyl or aryl groups, other than methyl groups > 2.5.1  Transferring alkyl or aryl groups, other than methyl groups (only sub-subclass identified to date) > 2.5.1.15  dihydropteroate synthase
  Antimicrobial resistance genes > Gene variants > Sulfonamide resistance genes > Dihydropteroate synthase

Cross-references:
  COG: COG0294
  GO: 0004156

References:
  Partridge SR. Analysis of antibiotic resistance regions in Gram-negative bacteria. FEMS Microbiol Rev 35:820-55 (2011) doi:10.1111/j.1574-6976.2011.00277.x
